Reaction: PMF [side 1] + 4-(trimethylamino)butanoate [side 1] = PMF [side 2] + 4-(trimethylamino)butanoate [side 2]
Mass and charge balanced. Transport between compartments.

The same reaction in each source database:
- BiGG: H+ [extracellular] + 4-Trimethylammoniobutanoate [extracellular] = H+ [cytosol] + 4-Trimethylammoniobutanoate [cytosol]
- VMH: h [cytosol] + 4-(trimethylammonio)butanoate [cytosol] => h [extracellular] + 4-(trimethylammonio)butanoate [extracellular]

Names: Transport of 4- (Trimethylammonio)Butanoate, Proton Symport

Source identifiers: BiGG 4TMEABUTNt2, VMH 4TMEABUTNt2
MetaNetX MNXR154046
